Tricarboxylic acid cycle in Helicobacter hepaticus (strain ATCC 51449 / 3B1)

Class: Carbohydrate metabolism

Sub-pathway: oxaloacetate from (S)-malate (quinone route)
Step 1 of 1: Probable malate:quinone oxidoreductase, gene mqo (HH_1720), UniProt Q7VFF6, EC 1.1.5.4
  (S)-malate + a quinone = a quinol + oxaloacetate [RHEA:46012]
  Cofactors: FAD
  Evidence for the pathway: by sequence model
